Kinetic measurements of one enzymatic reaction
Methanocaldococcus jannaschii: 3-isopropylmalate dehydratase (EC 4.2.1.33), leuD (Q58673), leuC (P81291), leuC (P81291). Source: Enzymology and evolution of the pyruvate pathway to 2-oxobutyrate in Methanocaldococcus jannaschii (PMID 17449626).
  forward direction; rate law Michaelis-Menten; recombinant; pH 7.5, 60 °C; kcat 4.5 ± 0.3 s^-1, kcat/Km(2-Isopropylmalate) 2400 M^-1 s^-1, concentration(unknown compound) 0.0025 to 0.01 mg/ml, Vmax 7e-05 ± 5e-06 mol s^-1 g^-1, Km(2-Isopropylmalate) 0.0019 ± 0.0004 M

Reaction: 2-Isopropylmalate <-> H2O + 2-Isopropylmaleate (SABIO-RK)